Organism: Homo sapiens

Receptors in cell-cell communication lists:
HCAR1 (Hydroxycarboxylic acid receptor 1): listed by MEBOCOST, MetaLinksDB; metabolite receptor; metabolite activation; PMID 30728759, 31259764
SLC16A1 (Monocarboxylate transporter 1): listed by MEBOCOST; metabolite transporter; PMID 32144120, 22428047

Ligand: L-Lactic acid